Pathway figure: Sarcosine Up-Regulates Expression of Genes Involved in Cell Cycle Progression of Metastatic Models of Prostate Cancer
Paper: Sarcosine Up-Regulates Expression of Genes Involved in Cell Cycle Progression of Metastatic Models of Prostate Cancer. Zbynek Heger, et al. PLoS One. 2016;11(11):e0165830. PMC5100880, F7
Possible Homo sapiens genes, matched automatically to the figure's text: CDK2, BAD, PTEN, MDM2, BCL2, AR

Caption: Gene expression shifts are projected as comparison of sarcosine treated and non-treated prostate tumors. The genes highlighted in red were found up-regulated after the sarcosine treatment in both PCa xenografts. The pathway map is species-specific (Homo sapiens).
